chalcone isomerase (EC 5.5.1.6): catalytic mechanism

Chalcone isomerase is required in plant flavonoid biosynthesis, catalysing the cyclisation of chalcone with a 1:100,000 preference for the S-isomer over the R- isomer. This pathway is well characterised, and so the flavonoid biosynthetic enzymes are attractive targets for metabolic engineering.
Reference protein: Chalcone--flavanone isomerase 1, CHI1 (P28012) of Medicago sativa (Alfalfa)
Reaction: 2'-hydroxychalcone (CHEBI:27916) => flavanone (CHEBI:5070)

Catalytic residues:
- Arg36 (Arg36 in PDB 1eyq chain A, CATH 3.50.70.10): 
- Lys97 (Lys97 in PDB 1eyq chain A, CATH 3.50.70.10): modifies pKa
- Tyr106 (Tyr106 in PDB 1eyq chain A, CATH 3.50.70.10): activator, hydrogen bond donor
- Thr48 (Thr48 in PDB 1eyq chain A, CATH 3.50.70.10): electrostatic stabiliser, hydrogen bond donor

Mechanism proposal 1 (rating 3 of 3): The overall mechanism is a Michael addition; the intra-molecular nucleophilic attack of a hydroxyl at a carbonyl in the chalcone substrate, through a six member transition state to form (2S)-naringenin. Modelling studies implicate an electron flow towards the C alpha atom, forming a corresponding carbanion transition state. The charge on this carbon atom increases substantially more than the charge found on the carbonyl oxygen atom. The proximity of the C alpha to a positively charged lysine, and the resulting stabilisation is thought to be the largest contribution to the enzyme's catalytic power. This Lys is thought to then act as a general acid to the anionic transition state through a water molecule. The ability of the active site to accommodate and stabilise the charge distribution of the transition state drives catalysis. The pH dependence of the non-enzymatic and Chalcone Isomerase (CHI) catalysed reactions implies that a significant portion of the physiologic substrate pool is found in the reactive deprotonated form [PMID:11698411]. Previous studies showed that the cyclisation reaction catalysed by wild type CHI is approximately 90% diffusion controlled [PMID:11955065,PMID:11698411]. Asn113 and Thr190 orient the substrate at the active site and position the reactive 2'-oxyanion of the substrate in proximity to the alpha beta-unsaturated double bond for the intrmolecular cyclisation reaction [PMID:11955065].
Step 1. The chalcone substrate undergoes an intramolecular nucleophilic addition, and deprotonates a water molecule to generate the flavanone product. The cyclisation reaction proceeds through a transition state in which charge delocalisation results in the transient protonation of the transition state enolate by the water molecule hydrogen bonded to Tyr106 [PMID:11955065,PMID:11698411].
Chemical components: intramolecular nucleophilic addition, overall reactant used, proton transfer, overall product formed
References: (PMID:11955065); (PMID:11698411); (PMID:17602559); (PMID:14978275); (PMID:10966651); (PMID:29394293)
